Extracellular exchange in Saccharomyces cerevisiae S288C
Subsystem of iMM904, a genome-scale metabolic model of Saccharomyces cerevisiae S288C. It holds 164 reactions.

Boundary reactions, extracellular space, leaves the system: Episterol ester yeast specific; Episterol; Ergosterol; Ergosterol ester yeast specific; 1 3 beta D Glucan; Ethanolamine; 2 Hydroxybutyrate; Ethanol; Fecosterol; 2 methylbutyl acetate; 2 methylbutyraldehyde; 2 methyl 1 butanol; 2 methylpropanal; 2 phenylethanol; Fecosterol ester yeast specific; FMN; 3-Carboxy-3-hydroxy-4-methylpentanoate; 3 Methylbutanal; Formate; D-Fructose; (S)-3-Methyl-2-oxopentanoate; 4-Aminobutanoate; Fumarate; Sn-Glycero-3-phosphocholine; 4-Aminobenzoate; 5-Amino-4-oxopentanoate; Sn-Glycero-3-phospho-1-inositol; D-Galactose; 8-Amino-7-oxononanoate; N N bisformyl dityrosine; L Arabinitol; Acetate; Acetaldehyde; Acetic ester; D-Galacturonate; D-Glucosamine 6-phosphate; Glycolaldehyde; L-Glutamine; L-Glutamate; Glyoxylate; Adenine; Adenosine; 2-Oxoglutarate; L-Alanine; Glycine; Glycerol; Guanosine; Oxidized glutathione; Reduced glutathione; Allantoin; Allantoate; S-Adenosyl-L-methionine; D Arabinose; L-Arabinose; Guanine; L-Arginine; Hexadecanoate (n-C16:0); Hexadecenoate (n-C16:1); L-Asparagine; L-Aspartate; R R 2 3 Butanediol; Biotin; Hexacosanoate n C260; L-Histidine; Hypoxanthine; Isoamyl acetate; Isoamyl alcohol; Isobutyl acetate; Choline; Citrate; CO2; L-Carnitine; Cytosine; L-Cysteine; Cytidine; Deoxyadenosine; 7,8-Diaminononanoate; Isobutyl alcohol; Indole 3 acetaldehyde; L-Isoleucine; Indole 3 ethanol; Myo-Inositol; Decanoate (n-C10:0); Deoxycytidine; Dodecanoate (n-C12:0); Inosine; Deoxyguanosine; Deoxyinosine; D-Lactate; L-Lactate; Lanosterol; Lanosterol ester yeast specific; DTTP; Deoxyuridine; L-Leucine; L-Lysine; L-Malate; Maltose; Riboflavin; D-Sorbitol; D-Mannose; Melibiose; L-Methionine; S-Methyl-L-methionine; Nicotinate; L Sorbitol; L-Serine; Sulfite; Spermidine; Spermine; L Sorbose; Succinate; Nicotinamide adenine dinucleotide phosphate; NMN; Sucrose; Taurine; Thiamin; Oxaloacetate; Octadecanoate (n-C18:0); Octadecenoate (n-C18:1); Octadecadienoate n C182; Ornithine; Thiamin monophosphate; Thiamine diphosphate; L-Threonine; Thymine; Phenylacetaldehyde; Adenosine 3',5'-bisphosphate; Thymidine; Trehalose; L-Tryptophan; Phosphatidylcholine yeast specific; Pectin; Peptide; L-Phenylalanine; Phenethyl acetate; (R)-Pantothenate; Tetradecanoate (n-C14:0); L-Tyrosine; Uracil; Urea; Uridine; L-Valine; Xanthine; Xanthosine; L-Proline; Phosphatidyl 1D myo inositol yeast specific; Putrescine; Pyruvate; D-Xylose.
Boundary reactions, extracellular space, leaves the system: Xylitol; D-Ribose; Zymosterol; Zymosterol ester yeast specific.
Boundary reactions, extracellular space, both ways: Fe2+; D-Glucose; H2O; H+; Potassium; Sodium; Sulfate; Ammonium; O2; Phosphate.